Drug Repurposing: The Mechanisms and Signaling Pathways of Anti-Cancer Effects of Anesthetics
Drug Repurposing: The Mechanisms and Signaling Pathways of Anti-Cancer Effects of Anesthetics. King-Chuen Wu, et al. Biomedicines. 2022 Jul;10(7):1589. PMC9312706, F3

Schematic illustration of anti-cancer signaling pathways of valproic acid in cancer cells. The dotted line represents the proven pathway, but the mechanism is unknown. This figure is made by an online tool at BioRender.com (accessed on 15 June 2022).

Automatic matches of the figure's words to Homo sapiens gene names (unchecked): PDK1, MTOR, PTEN, CDK1
